Reaction: D-alanine + ATP + Poly(ribitol phosphate) = diphosphate + H(+) + AMP + O-D-Alanyl-poly(ribitol phosphate)
Mass and charge balanced.
Compounds:
- D-alanine (MNXM1105731; chebi:57416), C3H7NO2, charge 0, SMILES C[C@@H]([NH3+])C(=O)[O-]
- ATP (MNXM3; chebi:30616), C10H12N5O13P3, charge -4, SMILES NC1=NC=NC2=C1N=CN2[C@@H]1O[C@H](COP(=O)([O-])OP(=O)([O-])OP(=O)([O-])[O-])[C@@H](O)[C@H]1O
- Poly(ribitol phosphate) (MNXM740141; keggC:C00653), C5H11O7P*2, charge 0, SMILES [*]C[C@H](O)[C@H](O)[C@H](O)COP(=O)(O)O[*]
- diphosphate (MNXM11; chebi:33019), HO7P2, charge -3, SMILES [H]OP(=O)([O-])OP(=O)([O-])[O-]
- H(+) (MNXM1; mnx:PROTON), H, charge 1, SMILES [H+]
- AMP (MNXM728294; chebi:456215), C10H12N5O7P, charge -2, SMILES NC1=NC=NC2=C1N=CN2[C@@H]1O[C@H](COP(=O)([O-])[O-])[C@@H](O)[C@H]1O
- O-D-Alanyl-poly(ribitol phosphate) (MNXM740067; keggC:C04260), C8H16NO8P*2, charge 0, SMILES [*]C[C@H](OC(=O)[C@@H](C)N)[C@H](O)[C@H](O)COP(=O)(O)O[*]

The same reaction in each source database:
- KEGG: ATP + D-Alanine + Poly(ribitol phosphate) <=> AMP + Diphosphate + O-D-Alanyl-poly(ribitol phosphate)

Names: D-alanine:poly(ribitol phosphate) ligase (AMP-forming); D-alanine--poly(phosphoribitol) ligase
EC numbers: 6.1.1.13 (D-alanine--poly(phosphoribitol) ligase)
Source identifiers: KEGG R02718
MetaNetX MNXR147772
